# Complement component C9 (C9, UniProt P02748)

Organism: Homo sapiens

## Function
Constituent of the membrane attack complex (MAC) that plays a key role in the innate and adaptive immune response by forming pores in the plasma membrane of target cells (PubMed:9634479, PubMed:9212048, PubMed:26841934). C9 is the pore-forming subunit of the MAC (PubMed:4055801, PubMed:26841934).

## Reactions it takes part in
Complement component C9 + [Complement component C8 :C5,C6,C7 convertase] => MAC (Membrane Attack Complex)

## Regulation
Complement component C9 activates (+) Complement C5b
[Complement C5b:Complement component C6:Complement component C7:Complement component C8 ] activates (+) [Complement C5b:Complement component C6:Complement component C7:Complement component C8 :Complement component C9]
Complement component C9 activates (+) [Complement C5b:Complement component C6:Complement component C7:Complement component C8 :Complement component C9]